ADD1: pathway-derived functional interactions
Reactome functional interaction network. Organism: Homo sapiens.

- ADD1 is acted on by [catalysis] CASP3.
- ADD1 is functionally linked, without direction, to [same complex, shared input] DMTN.
- ADD1 is functionally linked, without direction, to [same complex] ADD2, ADD3.